Complex: RAMP3-VIPR2 complex
Species: Homo sapiens
Database: CORUM
Description: VIPR2 can interact with all three RAMPs; for RAMPs 1 and 2, this leads to enhanced coupling to Gi/o/t/z.
Synonyms: RAMP3-VPAC2 complex
Functions: plasma membrane; G protein-coupled receptor signaling pathway
Cell line: HEK 293S cells; CHO-K1 cells
Purification: enzyme linked immunosorbent assay
Reference: PMID 22946657

Subunits (2):
- VIPR2 (vasoactive intestinal peptide receptor 2): Vasoactive intestinal polypeptide receptor 2
- RAMP3 (receptor activity modifying protein 3): Receptor activity-modifying protein 3
